# arsenate-mycothiol transferase
EC 2.8.4.2
Class: Transferases > Transferring sulfur-containing groups > Transferring alkylthio groups
Systematic name: mycothiol:arsenate S-arsenotransferase
Also called: ArsC1; ArsC2; mycothiol:arsenate transferase

## Reaction
* arsenate + mycothiol = arseno-mycothiol + H2O

## Substrates
* arsenate; mycothiol

## Products
* arseno-mycothiol; H2O

## Comment
* Reduction of arsenate is part of a defence mechanism of the cell against toxic arsenate. The product arseno-mycothiol is reduced by EC 1.20.4.3 (mycoredoxin) to arsenite and mycothiol-mycoredoxin disulfide. Finally, a second mycothiol recycles mycoredoxin and forms mycothione.

## Orthologs
* arsenate-mycothiol transferase (arsC, K18701)

## History
* EC 2.8.4.2 created 2010

## References
* Ordonez E et al. Arsenate reductase, mycothiol, and mycoredoxin concert thiol/disulfide exchange. J Biol Chem 284:15107-16 (2009) PMID:19286650
